MNXR158180: reaction in the MetaNetX namespace

Reaction: S-3-hydroxyisobutyrate (MNXM1093173) + NAD(+) (MNXM8) = NADH (MNXM10) + 3-oxopropanoate (MNXM1368841)
Not balanced or not checked.

The same reaction in each source database:
- BiGG HIBUTD: H+ + Malonate semialdehyde + Nicotinamide adenine dinucleotide - reduced = Nicotinamide adenine dinucleotide + S-3-hydroxyisobutyrate
